Ortholog: insulin-like growth factor-binding protein complex acid labile subunit
KEGG ortholog K17256
Symbol: IGFALS, ALS

Pathways
* map04900 (map04900)
* Growth hormone synthesis, secretion and action (map04935)

Diseases
* Acid-labile subunit deficiency (H01907)

Functional classification
* KEGG Orthology (KO) > Brite Hierarchies > Protein families: signaling and cellular processes > Exosome
* Exosome > Exosomal proteins > Exosomal proteins of haemopoietic cells  (B-cell, T-cell, DC-cell, reticulocyte, and mast cell)

Genes in model organisms
* Homo sapiens (human): IGFALS
* Mus musculus (house mouse): Igfals
* Rattus norvegicus (rat): Igfals
* Danio rerio (zebrafish): igfals

Cross-references
* GO: 0005520

References
* Hogler W et al. IGFALS gene dosage effects on serum IGF-I and glucose metabolism, body composition, bone growth in length and width, and the pharmacokinetics of recombinant human IGF-I administration. J Clin Endocrinol Metab 99:E703-12 (2014) doi:10.1210/jc.2013-3718
* Leong SR et al. Structure and functional expression of the acid-labile subunit of the insulin-like growth factor-binding protein complex. Mol Endocrinol 6:870-6 (1992) PMID:1379671
